Relations of Homo sapiens TMEM179 in Comparative Toxicogenomics Database, through Pathway Commons

TMEM179 is affected by acrylamide [PMID 32763439]; benzo[a]pyrene [PMID 27901495]; ethylparaben [PMID 37690743]; tebuconazole [PMID 30458266].